A KEGG reference pathway (all organisms)

Interactions and regulation:
L-Glutamate activates GRIA1 group (GRIA1, GRIA2, GRIA3, GRIA4) and GRM1/GRM5.
GRM1/GRM5 activates GNAQ.
GNAQ activates PLCB.
PLCB activates Diacylglycerol.
Diacylglycerol activates PRKCA/PRKCB/PRKCG.
D-myo-Inositol 1,4,5-trisphosphate activates ITPR1/ITPR2/ITPR3.
Calcium cation activates PRKCA/PRKCB/PRKCG.
2-Arachidonoylglycerol activates CNR1.
CNR1 activates GNAI group (GNAI, GNAO, GNB1, GNB2, GNB3, GNB4, GNB5, GNG2, GNG3, GNG4, GNG5, GNG7, GNG8, GNG10, GNG11, GNG12, GNG13, GNGT1, GNGT2).
GNAI group activates KCNJ3 group (KCNJ3, KCNJ6, KCNJ9, KCNJ5) and ERK/JNK/P38.
GNAI group inhibits CACNA1A/CACNA1B and ADCY1 group (ADCY1, ADCY2, ADCY3, ADCY4, ADCY5, ADCY6, ADCY7, ADCY8, ADCY9).
Anandamide activates CNR1.
ADCY1 group activates 3',5'-Cyclic AMP.
3',5'-Cyclic AMP activates PKA.
2-Arachidonoylglycerol is linked to CNR1 (relation type not given).
CNR1 is linked to GNAI group (relation type not given).
GNAI group is linked to ADCY1 group (relation type not given).
ADCY1 group is linked to 3',5'-Cyclic AMP (relation type not given).
3',5'-Cyclic AMP is linked to PKA (relation type not given).
PKA inhibits ND1 group (ND1, ND2, ND3, ND4, ND4L, ND5, ND6, NDUFV1, NDUFV2, NDUFV3, NDUFA1, NDUFA2, NDUFA3, NDUFA4, NDUFA5, NDUFA6, NDUFA7, NDUFA8, NDUFA9, NDUFA10, NDUFAB1, NDUFA11, NDUFA12, NDUFA13, NDUFB1, NDUFB2, NDUFB3, NDUFB4, NDUFB5, NDUFB6, NDUFB7, NDUFB8, NDUFB9, NDUFB10, NDUFB11, NDUFS1, NDUFS2, NDUFS3, NDUFS4, NDUFS5, NDUFS6, NDUFS7, NDUFS8, NDUFC1, NDUFC2).
Anandamide is linked to CNR1 (relation type not given).

Orthologs on the map:
acylglycerol lipase (MGLL, K01054) [EC 3.1.1.23]: human MGLL; budding yeast YJU3
classical protein kinase C alpha type (PRKCA, K02677) [EC 2.7.11.13]: human PRKCA, PRKCB, PRKCG; budding yeast PKC1
NADH-ubiquinone oxidoreductase chain 1 (ND1, K03878) [EC 7.1.1.2]: human MT-ND1
NADH-ubiquinone oxidoreductase chain 2 (ND2, K03879) [EC 7.1.1.2]: human MT-ND2
NADH-ubiquinone oxidoreductase chain 3 (ND3, K03880) [EC 7.1.1.2]: human MT-ND3
NADH-ubiquinone oxidoreductase chain 4 (ND4, K03881) [EC 7.1.1.2]: human MT-ND4
NADH-ubiquinone oxidoreductase chain 4L (ND4L, K03882) [EC 7.1.1.2]: human MT-ND4L
NADH-ubiquinone oxidoreductase chain 5 (ND5, K03883) [EC 7.1.1.2]: human MT-ND5
NADH-ubiquinone oxidoreductase chain 6 (ND6, K03884) [EC 7.1.1.2]: human MT-ND6
NADH dehydrogenase (ubiquinone) Fe-S protein 1 (NDUFS1, K03934) [EC 7.1.1.2]: human NDUFS1
NADH dehydrogenase (ubiquinone) Fe-S protein 2 (NDUFS2, K03935) [EC 7.1.1.2]: human NDUFS2
NADH dehydrogenase (ubiquinone) Fe-S protein 3 (NDUFS3, K03936) [EC 7.1.1.2]: human NDUFS3
NADH dehydrogenase (ubiquinone) Fe-S protein 4 (NDUFS4, K03937): human NDUFS4
NADH dehydrogenase (ubiquinone) Fe-S protein 5 (NDUFS5, K03938): human NDUFS5
NADH dehydrogenase (ubiquinone) Fe-S protein 6 (NDUFS6, K03939): human NDUFS6
NADH dehydrogenase (ubiquinone) Fe-S protein 7 (NDUFS7, K03940) [EC 7.1.1.2]: human NDUFS7
NADH dehydrogenase (ubiquinone) Fe-S protein 8 (NDUFS8, K03941) [EC 7.1.1.2]: human NDUFS8
NADH dehydrogenase (ubiquinone) flavoprotein 1 (NDUFV1, K03942) [EC 7.1.1.2]: human NDUFV1
NADH dehydrogenase (ubiquinone) flavoprotein 2 (NDUFV2, K03943) [EC 7.1.1.2]: human NDUFV2
NADH dehydrogenase (ubiquinone) flavoprotein 3 (NDUFV3, K03944): human NDUFV3
NADH dehydrogenase (ubiquinone) 1 alpha subcomplex subunit 1 (NDUFA1, K03945): human NDUFA1
NADH dehydrogenase (ubiquinone) 1 alpha subcomplex subunit 2 (NDUFA2, K03946): human NDUFA2
NADH dehydrogenase (ubiquinone) 1 alpha subcomplex subunit 3 (NDUFA3, K03947): human NDUFA3
NADH dehydrogenase (ubiquinone) 1 alpha subcomplex subunit 4 (NDUFA4, K03948): human 107984365, COXFA4, COXFA4L2
NADH dehydrogenase (ubiquinone) 1 alpha subcomplex subunit 5 (NDUFA5, K03949): human NDUFA5
NADH dehydrogenase (ubiquinone) 1 alpha subcomplex subunit 6 (NDUFA6, K03950): human NDUFA6
NADH dehydrogenase (ubiquinone) 1 alpha subcomplex subunit 7 (NDUFA7, K03951): human NDUFA7
NADH dehydrogenase (ubiquinone) 1 alpha subcomplex subunit 8 (NDUFA8, K03952): human NDUFA8
NADH dehydrogenase (ubiquinone) 1 alpha subcomplex subunit 9 (NDUFA9, K03953): human NDUFA9
NADH dehydrogenase (ubiquinone) 1 alpha subcomplex subunit 10 (NDUFA10, K03954): human NDUFA10
NADH dehydrogenase (ubiquinone) 1 alpha/beta subcomplex 1, acyl-carrier protein (NDUFAB1, K03955): human NDUFAB1; budding yeast ACP1
NADH dehydrogenase (ubiquinone) 1 alpha subcomplex subunit 11 (NDUFA11, K03956): human NDUFA11
NADH dehydrogenase (ubiquinone) 1 beta subcomplex subunit 1 (NDUFB1, K03957): human NDUFB1
NADH dehydrogenase (ubiquinone) 1 beta subcomplex subunit 2 (NDUFB2, K03958): human NDUFB2
NADH dehydrogenase (ubiquinone) 1 beta subcomplex subunit 3 (NDUFB3, K03959): human NDUFB3
NADH dehydrogenase (ubiquinone) 1 beta subcomplex subunit 4 (NDUFB4, K03960): human NDUFB4
NADH dehydrogenase (ubiquinone) 1 beta subcomplex subunit 5 (NDUFB5, K03961): human NDUFB5
NADH dehydrogenase (ubiquinone) 1 beta subcomplex subunit 6 (NDUFB6, K03962): human NDUFB6
NADH dehydrogenase (ubiquinone) 1 beta subcomplex subunit 7 (NDUFB7, K03963): human NDUFB7
NADH dehydrogenase (ubiquinone) 1 beta subcomplex subunit 8 (NDUFB8, K03964): human NDUFB8
NADH dehydrogenase (ubiquinone) 1 beta subcomplex subunit 9 (NDUFB9, K03965): human NDUFB9
NADH dehydrogenase (ubiquinone) 1 beta subcomplex subunit 10 (NDUFB10, K03966): human NDUFB10
NADH dehydrogenase (ubiquinone) 1 subunit C1 (NDUFC1, K03967): human NDUFC1
NADH dehydrogenase (ubiquinone) 1 subunit C2 (NDUFC2, K03968): human NDUFC2-KCTD14, NDUFC2
cannabinoid receptor 1 (CNR1, K04277): human CNR1
voltage-dependent calcium channel P/Q type alpha-1A (CACNA1A, CAV2.1, K04344): human CACNA1A
protein kinase A (PKA, K04345) [EC 2.7.11.11]: human PRKACA, PRKACB, PRKACG, PRKX; budding yeast TPK1, TPK3, TPK2
guanine nucleotide-binding protein G(I)/G(S)/G(O) subunit gamma-12 (GNG12, K04347): human GNG12, 648044
mitogen-activated protein kinase 1/3 (ERK, MAPK1_3, K04371) [EC 2.7.11.24]: human MAPK1, MAPK3; budding yeast FUS3, KSS1
mitogen-activated protein kinase 8/9/10 (c-Jun N-terminal kinase) (JNK, K04440) [EC 2.7.11.24]: human MAPK8, MAPK9, MAPK10
p38 MAP kinase (P38, K04441) [EC 2.7.11.24]: human MAPK14, MAPK11, MAPK13, MAPK12; budding yeast HOG1
guanine nucleotide-binding protein G(o) subunit alpha (GNAO, G-ALPHA-O, K04534): human GNAO1
guanine nucleotide-binding protein G(I)/G(S)/G(T) subunit beta-1 (GNB1, K04536): human GNB1; budding yeast STE4
guanine nucleotide-binding protein G(I)/G(S)/G(T) subunit beta-2 (GNB2, K04537): human GNB2
guanine nucleotide-binding protein subunit beta-4 (GNB4, K04538): human GNB4
guanine nucleotide-binding protein subunit beta-5 (GNB5, K04539): human GNB5
guanine nucleotide-binding protein G(I)/G(S)/G(O) subunit gamma-3 (GNG3, K04540): human GNG3
guanine nucleotide-binding protein G(I)/G(S)/G(O) subunit gamma-4 (GNG4, K04541): human GNG4
guanine nucleotide-binding protein G(I)/G(S)/G(O) subunit gamma-5 (GNG5, K04542): human GNG5
guanine nucleotide-binding protein G(I)/G(S)/G(O) subunit gamma-7 (GNG7, K04543): human GNG7
guanine nucleotide-binding protein G(I)/G(S)/G(O) subunit gamma-8 (GNG8, K04544): human GNG8
guanine nucleotide-binding protein G(I)/G(S)/G(O) subunit gamma-10 (GNG10, K04545): human GNG10
guanine nucleotide-binding protein G(I)/G(S)/G(O) subunit gamma-11 (GNG11, K04546): human GNG11
guanine nucleotide-binding protein G(I)/G(S)/G(O) subunit gamma-13 (GNG13, K04547): human GNG13
guanine nucleotide-binding protein G(T) subunit gamma-T1 (GNGT1, K04548): human GNGT1
guanine nucleotide-binding protein G(I)/G(S)/G(O) subunit gamma-T2 (GNGT2, K04549): human GNGT2
metabotropic glutamate receptor 1 (GRM1, K04603): human GRM1
metabotropic glutamate receptor 5 (GRM5, K04604): human GRM5
guanine nucleotide-binding protein G(i) subunit alpha (GNAI, K04630): human GNAI1, GNAI2, GNAI3; budding yeast GPA2
guanine nucleotide-binding protein G(q) subunit alpha (GNAQ, K04634): human GNAQ
voltage-dependent calcium channel N type alpha-1B (CACNA1B, CAV2.2, K04849): human CACNA1B
voltage-dependent calcium channel L type alpha-1C (CACNA1C, CAV1.2, K04850): human CACNA1C
voltage-dependent calcium channel L type alpha-1D (CACNA1D, CAV1.3, K04851): human CACNA1D
voltage-dependent calcium channel L type alpha-1F (CACNA1F, CAV1.4, K04853): human CACNA1F
voltage-dependent calcium channel L type alpha-1S (CACNA1S, CAV1.1, K04857): human CACNA1S
inositol 1,4,5-triphosphate receptor type 1 (ITPR1, K04958): human ITPR1
inositol 1,4,5-triphosphate receptor type 2 (ITPR2, K04959): human ITPR2
inositol 1,4,5-triphosphate receptor type 3 (ITPR3, K04960): human ITPR3
potassium inwardly-rectifying channel subfamily J member 3 (KCNJ3, KIR3.1, K04997): human KCNJ3
potassium inwardly-rectifying channel subfamily J member 5 (KCNJ5, KIR3.4, K04999): human KCNJ5
potassium inwardly-rectifying channel subfamily J member 6 (KCNJ6, KIR3.2, K05000): human KCNJ6
potassium inwardly-rectifying channel subfamily J member 9 (KCNJ9, KIR3.3, K05002): human KCNJ9
gamma-aminobutyric acid receptor subunit alpha (GABRA, K05175): human GABRA1, GABRA2, GABRA3, GABRA4, GABRA5, GABRA6
gamma-aminobutyric acid receptor subunit beta (GABRB, K05181): human GABRB1, GABRB2, GABRB3
gamma-aminobutyric acid receptor subunit delta (GABRD, K05184): human GABRD
gamma-aminobutyric acid receptor subunit epsilon (GABRE, K05185): human GABRE
gamma-aminobutyric acid receptor subunit gamma (GABRG, K05186): human GABRG1, GABRG2, GABRG3
gamma-aminobutyric acid receptor subunit pi (GABRP, K05189): human GABRP
gamma-aminobutyric acid receptor subunit rho (GABRR, K05190): human GABRR3, GABRR1, GABRR2
gamma-aminobutyric acid receptor subunit theta (GABRQ, K05192): human GABRQ
glutamate receptor 1 (GRIA1, K05197): human GRIA1
glutamate receptor 2 (GRIA2, K05198): human GRIA2
glutamate receptor 3 (GRIA3, K05199): human GRIA3
glutamate receptor 4 (GRIA4, K05200): human GRIA4
phosphatidylinositol phospholipase C, beta (PLCB, K05858) [EC 3.1.4.11]: human PLCB1, PLCB2, PLCB3, PLCB4
guanine nucleotide-binding protein G(I)/G(S)/G(T) subunit beta-3 (GNB3, K07825): human GNB3
guanine nucleotide-binding protein G(I)/G(S)/G(O) subunit gamma-2 (GNG2, K07826): human GNG2
adenylate cyclase 1 (ADCY1, K08041) [EC 4.6.1.1]: human ADCY1
adenylate cyclase 2 (ADCY2, K08042) [EC 4.6.1.1]: human ADCY2
adenylate cyclase 3 (ADCY3, K08043) [EC 4.6.1.1]: human ADCY3
adenylate cyclase 4 (ADCY4, K08044) [EC 4.6.1.1]: human ADCY4
adenylate cyclase 5 (ADCY5, K08045) [EC 4.6.1.1]: human ADCY5
adenylate cyclase 6 (ADCY6, K08046) [EC 4.6.1.1]: human ADCY6
adenylate cyclase 7 (ADCY7, K08047) [EC 4.6.1.1]: human ADCY7
adenylate cyclase 8 (ADCY8, K08048) [EC 4.6.1.1]: human ADCY8
adenylate cyclase 9 (ADCY9, K08049) [EC 4.6.1.1]: human ADCY9
NADH dehydrogenase (ubiquinone) 1 beta subcomplex subunit 11 (NDUFB11, K11351): human NDUFB11
NADH dehydrogenase (ubiquinone) 1 alpha subcomplex subunit 12 (NDUFA12, K11352): human NDUFA12
NADH dehydrogenase (ubiquinone) 1 alpha subcomplex subunit 13 (NDUFA13, K11353): human NDUFA13
prostaglandin-endoperoxide synthase 2 (PTGS2, COX2, K11987) [EC 1.14.99.1]: human PTGS2
MFS transporter, ACS family, solute carrier family 17 (sodium-dependent inorganic phosphate cotransporter), member 6/7/8 (SLC17A6_7_8, K12302): human SLC17A8, SLC17A7, SLC17A6
abhydrolase domain-containing protein 6 (ABHD6, K13700) [EC 3.1.1.23]: human ABHD6
sn1-specific diacylglycerol lipase (DAGL, K13806) [EC 3.1.1.116]: human DAGLB, DAGLA
N-acyl-phosphatidylethanolamine-hydrolysing phospholipase D (NAPEPLD, K13985) [EC 3.1.4.54]: human NAPEPLD; budding yeast FMP30
solute carrier family 32 (vesicular inhibitory amino acid transporter) (SLC32A, VGAT, K15015): human SLC32A1; budding yeast AVT1
regulating synaptic membrane exocytosis protein 1 (RIMS1, RIM1, K15291): human RIMS1
fatty acid amide hydrolase (FAAH, K15528) [EC 3.5.1.99]: human FAAH
classical protein kinase C beta type (PRKCB, K19662) [EC 2.7.11.13]: human PRKCB
classical protein kinase C gamma type (PRKCG, K19663) [EC 2.7.11.13]: human PRKCG

Compounds:
L-Glutamate (C00025)
Calcium cation (C00076)
Glycerol (C00116)
Phosphatidylcholine (C00157)
Diacylglycerol (C00165)
Ethanolamine (C00189)
Arachidonate (C00219)
Potassium cation (C00238)
4-Aminobutanoate (C00334)
Phosphatidylethanolamine (C00350)
Prostaglandin H2 (C00427)
3',5'-Cyclic AMP (C00575)
alpha,alpha'-Trehalose 6-phosphate (C00689)
D-myo-Inositol 1,4,5-trisphosphate (C01245)
Sodium cation (C01330)
Anandamide (C11695)
2-Arachidonoylglycerol (C13856)
N-Arachidonoyl-phosphatidylethanolamine (C19912)
Phospho-anandamide (C19913)

Name of this pathway: Retrograde endocannabinoid signaling
KEGG reference pathway map04723
Class: Organismal Systems > Nervous system

Endogenous cannabinoids (endocannabinoids) serve as retrograde messengers at synapses in various regions of the brain. The family of endocannabinoids includes at least five derivatives of arachidonic acid; the two best characterized are arachydonoyl ethanolamide (anandamide, AEA) and 2-arachydonoil glycerol (2AG). They are released from postsynaptic neurons upon postsynaptic depolarization and/or receptor activation. The released endocannabinoids then activate the CB1 receptors (CB1R) at presynaptic terminals and suppress the release of inhibitory transmitter GABA (depolarization-induced suppression of inhibition, DSI) or excitatory transmitter glutamate (depolarization-induced suppression of excitation, DSE) by inhibiting Ca2+ channels. Besides the well-known expression of the CB1R in the plasma membrane, this receptor is also present in mitochondrial membranes, where it reduces the mitochondrial respiration and contributes to DSI. Whereas DSI and DSE result in short-term synaptic plasticity, endocannabinoids also mediate long-term synaptic changes (eCB-LTD). Persistent activation of CB1 receptors over a period of minutes triggers eCB-LTD by a RIM1alpha-dependent mechanism.

Related pathways:
Oxidative phosphorylation (map00190)
Calcium signaling pathway (map04020)
Synaptic vesicle cycle (map04721)
Glutamatergic synapse (map04724)
GABAergic synapse (map04727)

Cross-references:
GO: 0071926

References:
Hashimotodani Y et al. Ca(2+)-assisted receptor-driven endocannabinoid release: mechanisms that associate presynaptic and postsynaptic activities. Curr Opin Neurobiol 17:360-5 (2007) doi:10.1016/j.conb.2007.03.012
Ohno-Shosaku T et al. Endocannabinoids and retrograde modulation of synaptic transmission. Neuroscientist 18:119-32 (2012) doi:10.1177/1073858410397377
Basavarajappa BS. Neuropharmacology of the endocannabinoid signaling system-molecular mechanisms, biological actions and synaptic plasticity. Curr Neuropharmacol 5:81-97 (2007) doi:10.2174/157015907780866910
Pacher P et al. The endocannabinoid system as an emerging target of pharmacotherapy. Pharmacol Rev 58:389-462 (2006) doi:10.1124/pr.58.3.2
Di Marzo V et al. The endocannabinoid system and its therapeutic exploitation. Nat Rev Drug Discov 3:771-84 (2004) doi:10.1038/nrd1495
Hashimotodani Y et al. Endocannabinoids and synaptic function in the CNS. Neuroscientist 13:127-37 (2007) doi:10.1177/1073858406296716
Kano M et al. Endocannabinoid-mediated control of synaptic transmission. Physiol Rev 89:309-80 (2009) doi:10.1152/physrev.00019.2008
Regehr WG et al. Activity-dependent regulation of synapses by retrograde messengers. Neuron 63:154-70 (2009) doi:10.1016/j.neuron.2009.06.021
Benarroch E. Endocannabinoids in basal ganglia circuits: implications for Parkinson disease. Neurology 69:306-9 (2007) doi:10.1212/01.wnl.0000267407.79757.75
Ohno-Shosaku T et al. Calcium signaling and synaptic modulation: regulation of endocannabinoid-mediated synaptic modulation by calcium. Cell Calcium 38:369-74 (2005) doi:10.1016/j.ceca.2005.06.014
Harkany T et al. Wiring and firing neuronal networks: endocannabinoids take center stage. Curr Opin Neurobiol 18:338-45 (2008) doi:10.1016/j.conb.2008.08.007
Hosking RD and Zajicek JP. Therapeutic potential of cannabis in pain medicine. Br J Anaesth 101:59-68 (2008) doi:10.1093/bja/aen119
Di Marzo V. Endocannabinoid signaling in the brain: biosynthetic mechanisms in the limelight. Nat Neurosci 14:9-15 (2011) doi:10.1038/nn.2720
McPartland JM. The endocannabinoid system: an osteopathic perspective. J Am Osteopath Assoc 108:586-600 (2008) doi:10.7556/jaoa.2008.108.10.586
Chevaleyre V et al. Endocannabinoid-mediated long-term plasticity requires cAMP/PKA signaling and RIM1alpha. Neuron 54:801-12 (2007) doi:10.1016/j.neuron.2007.05.020
Lafourcade CA. Presynaptic mechanisms of endocannabinoid-mediated long-term depression in the hippocampus. J Neurophysiol 102:2009-12 (2009) doi:10.1152/jn.00441.2009
Ueda N et al. Biosynthesis and degradation of the endocannabinoid 2-arachidonoylglycerol. Biofactors 37:1-7 (2011) doi:10.1002/biof.131
Guo J and Ikeda SR. Endocannabinoids modulate N-type calcium channels and G-protein-coupled inwardly rectifying potassium channels via CB1 cannabinoid receptors heterologously expressed in mammalian neurons. Mol Pharmacol 65:665-74 (2004) doi:10.1124/mol.65.3.665
Benard G et al. Mitochondrial CB(1) receptors regulate neuronal energy metabolism. Nat Neurosci 15:558-64 (2012) doi:10.1038/nn.3053
Busquets-Garcia A et al. Dissecting the cannabinergic control of behavior: The where matters. Bioessays 37:1215-25 (2015) doi:10.1002/bies.201500046
Harkany T and Horvath TL. (S)Pot on Mitochondria: Cannabinoids Disrupt Cellular Respiration to Limit Neuronal Activity. Cell Metab 25:8-10 (2017) doi:10.1016/j.cmet.2016.12.020
Alger BE and Tang AH. Do cannabinoids reduce brain power? Nat Neurosci 15:499-501 (2012) doi:10.1038/nn.3072
PubMed ids linked to this entry: 14978245, 15340387, 16085309, 16968947, 17404373, 17419048, 17553427, 17636069, 18084639, 18515270, 18801434, 18948642, 19126760, 19553483, 19640475, 21187849, 21328621, 21531987, 22388959, 22449955, 26260530, 28076767
